# GRIN2B
Organism: Homo sapiens

Complexes listed under this subunit:
- Grin2b-Lrp8 complex: GRIN2B, LRP8 [Compleat; PMID 16102539]
- GRIN2D, GRIN1 x2, GRIN2B [PDB; PDB:9d39, PDB:9d38, PDB:9d3b, PDB:9d37, PDB:9d3a, PDB:9d3c]
- GRIN2B x2, CAMK2A x2 [PDB; PDB:7ujr, PDB:7kl2, PDB:7uis, PDB:7kl1, PDB:7kl0, PDB:7ujs, PDB:7ujt, PDB:7ujq]
- Kif17-Lin10-Lin2-Lin7-NR2B complex: LIN7A, CASK, GRIN2B, PHAF1, LIN7B, LIN7C, KIF17 [Compleat; PMID 10846156]
- NMDA receptor complex, GluN1-GluN2A-GluN2B: GRIN1, GRIN2A, GRIN2B [ComplexPortal; PMID 19793963, 24386575, 14755292, 25556790, 26282925, 22246434, 18184566]
- N-methyl-D-aspartate selective glutamate receptor complex: GRIN2D, GRIN3B, GRIN1, GRIN2A, GRIN2B, GRIN2C, GRIN3A [Compleat; PMID 10480938, 11735224, 17997397]
- NMDA receptor_2B: GRIN1 x2, GRIN2B x2 [CellChatDB, CellPhoneDB, ComplexPortal, KEGG-MEDICUS, PDB, SIGNOR; PMID 24876489, 19793963, 24386575, 14755292, 25556790, 34321660, 26282925, 22246434, 18184566; PDB:9iyp, PDB:7eu8, PDB:8vuu, PDB:9iyq, PDB:8vuv]